NLK: innate immunity interactions
Curated in InnateDB. Organism: Homo sapiens.

- NLK physically associates with RCHY1 (physical association). coimmunoprecipitation, epithelial cell, embryonic kidney cell line, PMID 21988832
- NLK physically associates with RCHY1 (physical association). pull down, epithelial cell, embryonic kidney cell line, PMID 21988832
- NLK physically associates with SMAD4 (physical association). coimmunoprecipitation, epithelial cell, embryonic kidney cell line, PMID 21988832
- NLK physically associates with SMAD4 (physical association). pull down, epithelial cell, embryonic kidney cell line, PMID 21988832